Organism: Homo sapiens
Source: PhosphoSitePlus regulatory sites

Modified sites with a known effect (5):
- T37 phosphorylation: LPHDYCTtPGGTLFS | domain eIF_4EBP | function: protein stabilization; molecular association, regulation; protein conformation | protein binding: 4E-BP1 (disrupted); EIF4E (disrupted) | PMID 25533957; 32561718
- T46 phosphorylation: GGTLFSTtPGGTRII | domain eIF_4EBP | function: protein stabilization; molecular association, regulation; protein conformation | protein binding: 4E-BP1 (disrupted); EIF4E (disrupted) | PMID 25533957; 32561718
- S65 phosphorylation: FLLDRRNsPMAQTPP | domain eIF_4EBP | function: molecular association, regulation; protein conformation | protein binding: EIF4E (disrupted) | PMID 32561718
- T70 phosphorylation: RNSPMAQtPPCHLPN | domain eIF_4EBP | function: molecular association, regulation; protein conformation | protein binding: EIF4E (disrupted) | PMID 32561718
- S83 phosphorylation: PNIPGVTsPGTLIED | domain eIF_4EBP | function: molecular association, regulation; protein conformation | protein binding: EIF4E (disrupted) | PMID 32561718

Protein: EIF4EBP2 (eukaryotic translation initiation factor 4E binding protein 2)
Protein type: Translation; Translation initiation
UniProt: Q13542
